Diversity and biosynthesis of taxanes
The biosynthesis and diversity of taxanes: From pathway elucidation to engineering and synthetic biology. Jingcheng Shi, et al. Plant Commun. 2025 Oct 13;6(10). PMC12545887, F1

The diversity and biosynthesis of taxanes.The central circle illustrates the MEP and MVA pathways, which catalyze the formation of GGPP. The upper section represents the MEP pathway, synthesizing GGPP from pyruvate, whereas the lower section depicts the MVA pathway, synthesizing GGPP from acetyl-CoA. The first ring displays the 11 known taxane skeletons, from types I to XI. The second ring shows potential intermediates involved in the synthesis of representative compounds. The third (outermost) ring presents representative compounds derived from the corresponding skeletons. In the color bar, blue indicates taxane skeletons with known and well-defined metabolic pathways, such as the biosynthesis of paclitaxel; white indicates unknown taxane biosynthetic pathways
